MNXR164216: reaction in the MetaNetX namespace

Reaction: UDP + H(+) + Hydroxychlorobactene glucoside = UDP-alpha-D-glucose + Hydroxychlorobactene
Mass and charge balanced.
EC numbers: 2.4.1.M32

The same reaction in each source database:
- MetaCyc RXN-19139: UDP-alpha-D-glucose + 1-hydroxychlorobactene => UDP + hydroxychlorobactene glucoside + H+
- ModelSEED rxn45011: UDP-glucose + Hydroxychlorobactene = UDP + Hydroxychlorobactene glucoside
